Candidate Homo sapiens genes, from OCR of the figure and alias matching: HIF1A-AS1, HIF1A, MACC1-AS1, VDAC1, VHL, ATF4, MTOR, MACC1, DUXAP8, BCAR4, HK2, PFKFB3

Caption: A lncRNA HIF1A-AS1 promotes glycolysis and drug resistance via AKT signaling. B lncRNA MACC1-AS1 stabilizes MACC1 level and promotes glycolysis via phosphorylation of AMPK/Lin28. C lncRNA DUXAP8 inhibits glycolysis and induces apoptosis of AML cells by inhibiting the Wnt/β-catenin pathway in acute myeloid leukemia. D YAP-activated lncRNA BCAR4 coordinates with the Hedgehog signaling pathway to enhance transcription of glycolytic activators such as HK2 and PFKFB3. E p53-induced lncRNA EPB41L4A-AS1 regulates VDAC1 and VHL expression through interaction with HDAC2 to, regulating glutaminolysis and glycolysis
Paper: Long non-coding RNAs in cancer glycolysis and metabolism: mechanisms and translational opportunities. Yaru Ren, et al. Cell Death Dis. 2026 Dec;17(1). PMC12827984, F6
Pathway figure: lncRNAs regulate transduction pathways
